Target: P2RY4
Organism: Homo sapiens
Identifier: P51582
Protein name: P2Y purinoceptor 4

Regulation collected from pathway and interaction resources:
1. 5957 acts on P2RY4 [Guide2Pharma; PMID 21193033]
2. 6133 acts on P2RY4 [Guide2Pharma; PMID 10779375]

Intercellular roles and location: cell surface, extracellular, plasma membrane, plasma membrane transmembrane, receptor, transmembrane